Organism: Escherichia coli K-12 MG1655
General function: transcription, DNA-templated
Specific function: A crytic transcriptional activator. When its expression is induced it relieves H-NS repression of the bgl operon. Acts independently of transcription factor LeuO.

Gene Ontology
Function: DNA binding; positive regulation of transcription, DNA-templated; sequence-specific DNA binding transcription factor activity; transcription, DNA-templated

Protein: Transcriptional activator protein BglJ (bglJ, b4366, UniProt P39404)